Organism: Mus musculus

Receptors in cell-cell communication lists:
Notch1 (Neurogenic locus notch homolog protein 1): listed by CellChatDB v2, ConnectomeDB2025, LIANA mouse consensus, NicheNet v1, OmniPath ligrecextra; CNTN signalling; cell-cell contact; predicted; stimulation; PMID 14567914, 16713569, 23331499
Notch2 (Neurogenic locus notch homolog protein 2): listed by CellChatDB v2, ConnectomeDB2025, LIANA mouse consensus, NicheNet v1, OmniPath ligrecextra; CNTN signalling; cell-cell contact; inferred from the human pair; predicted; PMID 14567914, 33957164
Nrcam (Neuronal cell adhesion molecule): listed by CellChatDB v2, LIANA mouse consensus, NicheNet v1, OmniPath ligrecextra; CNTN signalling; cell-cell contact; KEGG: mmu04514; stimulation; PMID 32589946, 35922511
Nfasc (Neurofascin): listed by Baccin 2020, ConnectomeDB2025, NicheNet v1; inferred from the human pair; predicted; membrane ligand; curators' verdict: correct; PMID 27017186, 31501903
Ptprb (Receptor-type tyrosine-protein phosphatase beta): listed by ConnectomeDB2025, Ding 2016, NicheNet v1; inferred from the human pair; predicted; PMID 9049255
Ptprz1 (Receptor-type tyrosine-protein phosphatase zeta): listed by ConnectomeDB2025, LIANA mouse consensus, NicheNet v1; predicted; PMID 10103110, 20133774, 21969550
Cntn2 (Contactin-2): listed by Baccin 2020, OmniPath ligrecextra; most lists have ligand and receptor the other way round; membrane ligand; curators' verdict: not expressed; PMID 12139915
Cntnap2 (Contactin-associated protein-like 2): listed by NicheNet v1; predicted
Ncam1 (Neural cell adhesion molecule 1): listed by ConnectomeDB2025; inferred from the human pair; PMID 12139915

Ligand: Cntn1
Protein name: Contactin-1